MAML3
Organism: Homo sapiens
Identifier: Q96JK9
Protein name: Mastermind-like protein 3

Regulation collected from pathway and interaction resources:
RBPJ (Recombining binding protein suppressor of hairless) activates MAML3 [NetPath, SIGNOR, Wang; PMID 12370315, 21873209]
NOTCH4 (Neurogenic locus notch homolog protein 4) activates MAML3 [CancerCellMap, Cui2007, HPRD, NetPath, SIGNOR, SPIKE, Wang; PMID 12370315]
E2F4 (Transcription factor E2F4) regulates transcription of MAML3 [HTRIdb; PMID 17531812]
FOXP3 (Forkhead box protein P3) regulates transcription of MAML3 [HTRIdb; PMID 20554955]

Intercellular roles and location: intracellular
NetPath pathways: Notch
SignaLink pathways: Notch